Elatine
KEGG compound C08681
Also called: Aconitane-4-methanol, 20-ethyl-7,8-(methylenebis(oxy))-, 1,6,14,16-tetramethoxy-2-(3-methyl-2,5-dioxo-1-pyrrolidinyl)benzoate(ester), (1-alpha,6-beta,14-alpha,16-beta)-

Properties
  Formula: C38H50N2O10
  Exact mass: 694.3465
  Mol weight: 694.81

Classification
  Phytochemical compounds > Alkaloids > Alkaloids derived by amination reactions > Terpenoid alkaloids

Cross-references
  CAS: 26000-16-8
  PubChem: 10874
  ChEBI: 4768
  KNApSAcK: C00001637
  NIKKAJI: J583.520H
